Organism: Homo sapiens

Regulation collected from pathway and interaction resources:
- AR (Androgen receptor) regulates transcription of [this gene product] [HTRIdb; PMID 20610535]
- FOXP3 (Forkhead box protein P3) regulates transcription of [this gene product] [HTRIdb; PMID 20554955]
- IRF1 (Interferon regulatory factor 1) induces transcription of [this gene product] [ReMap, TRRUST, DoRothEA confidence B; PMID 15691326]
- IRF2 (Interferon regulatory factor 2) induces transcription of [this gene product] [TRRUST, DoRothEA confidence D; PMID 15691326]
- NFKB1 (Nuclear factor NF-kappa-B p105 subunit) induces transcription of [this gene product] [TRRUST, DoRothEA confidence D; PMID 20103633]
- RELA (Transcription factor p65) induces transcription of [this gene product] [TRRUST, DoRothEA confidence D; PMID 20103633]
- SPI1 (Transcription factor PU.1) induces transcription of [this gene product] [GEREDB, PAZAR, TRRUST, DoRothEA confidence A; PMID 15691326]

Intercellular roles and location: intracellular, receptor, secreted, transmembrane

Target: ERAP2
Identifier: Q6P179
Protein name: Endoplasmic reticulum aminopeptidase 2